Organism: Homo sapiens
Source: Wang, function

Members (5):
1. CDH2, CNTNAP1, NFASC, NLGN1, NRCAM

Category: Cell Adhesion